Organism: Escherichia coli K-12 MG1655
Source: RegulonDB 14.5
Location: 2032384-2033421, reverse strand
Promoter sequences: the transcription start is the capital letter

Genes in order:
1. drpB (b1963): cell division protein DrpB
2. yedJ (b1962): putative HD superfamily phosphohydrolase YedJ

Transcription units:
- drpB, yedJ. Weak evidence.

Operon: yedRJ
